Pathway: molybdopterin biosynthesis
Organism: Ectopseudomonas mendocina (strain ymp) (Pseudomonas mendocina)

Class: Cofactor biosynthesis

Member: GTP 3',8-cyclase, gene moaA (Pmen_2766), UniProt A4XW05, EC 4.1.99.22
  GTP + AH2 + S-adenosyl-L-methionine = (8S)-3',8-cyclo-7,8-dihydroguanosine 5'-triphosphate + 5'-deoxyadenosine + L-methionine + A + H(+) [RHEA:49576]
  Cofactors: [4Fe-4S] cluster
  Function: Catalyzes the cyclization of GTP to (8S)-3',8-cyclo-7,8-dihydroguanosine 5'-triphosphate.
  Evidence for the pathway: by sequence model
Member: Cyclic pyranopterin monophosphate synthase, gene moaC (Pmen_1034), UniProt A4XR36, EC 4.6.1.17
  (8S)-3',8-cyclo-7,8-dihydroguanosine 5'-triphosphate = cyclic pyranopterin phosphate + diphosphate [RHEA:49580]
  Evidence for the pathway: by sequence model
